phosphatidate metabolism, as a signaling molecule (Chlamydomonas)

Organisms with evidence: Chlamydomonas reinhardtii
Source: PlantCyc 17.0

Steps:
1. a 1-phosphatidyl-1D-myo-inositol 4,5-bisphosphate + H2O => a 1,2-diacyl-sn-glycerol + D-myo-inositol (1,4,5)-trisphosphate + H+ (EC 3.1.4.11; 3.1.4.11-RXN)
   enzyme: phospholipase C [Arabidopsis thaliana], encoded by G-1101; located in membrane; evidence: PMID 11377433. Note: In plants, two types of PLC have been reported. Type I is in the cytosol and it hydrolyzes phosphotidylinositol (PI) and requires milimolar Ca 2+. Type II is in the plasma membrane which hydrolyzes phosphotidylinositol-4,5-bisphosphate (PIP2) and requires micromolar Ca2+. AtPLC2 is a type II PLC. Its catalytic activity has been proved in E.coli.
   enzyme: phosphatidylinositol 4,5-bisphosphate lipase C [Triticum aestivum], gene not recorded; activated by Mg2+, Ca2+; inhibited by Mn2+; evidence: PMID 1310875. Note: A phospholipase C was partially purified from highly purified wheat plasma membranes. The wheat phospholipase C acts on both phosphatidylinositol 4,5-bisphosphate, PI(4,5)P2, and phosphatidylinositol 4-phosphate (PI4P). The specific activities towards PI(4,5)P2 and PI4P were 10 umol/min/mg and 5 umol/min/mg, respectively. Phosphatidylinositol was not accepted as a substrate. The enzyme had an absolute requirement of Ca2+ for basal activity with both substrates. Mg2+ further enhanced the enzyme activities.
   enzyme: phospholipase C [Arabidopsis thaliana], gene not recorded; evidence: PMID 7732004. Note: The catalytic activity of AtPLC1 was demonstrated in E.coli. It is able to hydrolyze phosphotidylinositol-4,5-bisphosphate (PIP2), and the enzyme activity requires micromolar Ca2+.
2. ATP + a 1,2-diacyl-sn-glycerol => H+ + a phosphatidate + ADP (EC 2.7.1.107; DIACYLGLYKIN-RXN)
   enzyme: diacylglycerol kinase [Catharanthus roseus], gene not recorded; activated by a phosphatidylinositol, deoxycholate, Triton X-100, a cardiolipin, a phosphatidylglycerol; evidence: PMID 16668739. Note: A diacylglycerol kinase (DAG kinase) activity was found in the plasma membrane fraction of cultured Catharanthus roseus cells. The DAG kinase is an intrinsic membrane protein since no activity was found in the cytosol. DAG kinase activity was dependent on phospholipids, including negatively charged ones such as phosphatidylinositol and phosphatidylglycerol, as well as bisphosphatidylglycerol. Enzyme activity was also dependent on the presence of deoxycholate and Triton X-100. Maximum activity was achieved with an addition of a combination of phospholipid, deoxycholate and Triton X-100. The DAG kinase used both ATP and GTP equally well.
   enzyme: diacylglycerol kinase [Arabidopsis thaliana], encoded by AT5G63770, AT4G30340; evidence: PMID 16081412. Note: The Arabidopsis genome contains 7 candidate diacylglycerol kinase (DAG kinase) genes. Two of them, AtDGK2 (At5G63770) and AtDGK7 (At4G30340) were characterized and shown for DAG kinase activities in vitro. The specific activities of AtDGK2 and AtDGK7 were in the range of 0.5-3 pmol/min/ug. Both enzymes phosphorylated DAG species that are physiologically important in plants, including 1,2-dioleoyl-sn-glycerol, 1-palmitoyl-2-oleoyl-sn-glycerol, 1-oleoyl-2-palmitoyl-sn-glycerol, and 1-stearoyl-2-linoleoyl-sn-glycerol.
3. a phosphatidylethanolamine + H2O => a phosphatidate + ethanolamine + H+ (EC 3.1.4.4; RXNIO2-11)
   no enzyme is linked to this step in the database
4. a phosphatidate + ATP <=> a 1,2-diacyl-sn-glycerol 3-pyrophosphate + ADP (EC 2.7.4; RXN-13336)
   enzyme: phosphatidate kinase [Catharanthus roseus], gene not recorded; activated by Mg2+; inhibited by deoxycholate; evidence: PMID 12231900, 12232252. Note: A phosphatidate kinase (PA kinase) activity was detected from cell suspension cultures of Catharanthus roseus. PA kinase activity was also detected from 16 other plant species, spanning across the entire plant kingdom. Interestingly, it was not detected in mammals. The PA kinase of Catharanthus roseus was partially purified and its properties were further characterized. The kinase activity was very specific for phosphatidate. Neither lysophosphatidate nor other lipids tested was phosphorylated. Specific enzyme activities (in the range of 3-4 umol/min/mg) were comparable towards difference species of PA tested, including dipalmitoyl, distearoyl, dioleoyl, and 1-stearoyl-2-arachidonoyl PA.The enzyme accepted either ATP or GTP, with Km values of 12 and 18 uM, respectively. The enzyme activity depends on the presence of surfactants such as Triton X-100 or beta-octylglucoside.
   follows step 2
5. a phosphatidate + H2O => a 2-lysophosphatidate + H+ (EC 3.1.1.4; RXNIO2-12)
   enzyme: phospholipase A2 [Chlamydomonas reinhardtii], gene not recorded
   follows step 3, 2

Genes (3): G-1101, AT5G63770, AT4G30340

Identifier: PWYIO2-6
Pathway class: Phospholipid Biosynthesis
References: PMID 21900174, 16023886, 11309144

Summary:
Phosphatidate (PA) is an intermediate in structural lipid biosynthesis (for example, phosphatidylglycerol biosynthesis I (plastidic) and triacylglycerol biosynthesis). PA has also emerged as an important second messenger in plants as it was known for animals [PMID 16023886]. In Chlamydomonas, PA is a minor lipid but its cellular concentration can rapidly increase within minutes in response to salt stress [PMID 21900174]. Two pathways contribute to the rapid and transient formation of PA in signaling. In the PLC pathway, phosphatidylinositol-4,5-bisphosphate, derived from phosphatidylinositol, is converted to diacylglycerol which is subsequently phosphorylated to PA by a diacylglycerol kinase. In the PLD pathway, PA is directly formed from phosphatidylethanoamine. Once synthesized, PA can be further converted to diacylglycerol pyrophosphate by a PA kinase. This is a possible mechanism in PA signal attenuation. In addition, a PA-specific PLA2 was reported in Chlamydomonas [PMID 11309144]. In hyperosmotic stress responses, PLA2 contributes to the rapid hydrolisation of PA to form lyso-PA, the latter molecule might be a potential signal itself [PMID 11309144].
